MNXR198023: reaction in the MetaNetX namespace

Reaction: lupanine = H(+) + 17-Oxosparteine
Mass and charge balanced.
Compounds:
- lupanine (MNXM1371490; chebi:64261), C15H25N2O, charge 1, SMILES O=C1CCC[C@@H]2[C@H]3C[C@@H](CN12)[C@@H]1CCCC[NH+]1C3
- H(+) (MNXM1; mnx:PROTON), H, charge 1, SMILES [H+]
- 17-Oxosparteine (MNXM739329; chebi:81549), C15H24N2O, charge 0, SMILES O=C1[C@@H]2C[C@@H](CN3CCCC[C@H]23)[C@@H]2CCCCN12

The same reaction in each source database:
- KEGG R09049: 17-Oxosparteine <=> Lupanine
